L-Lysine catabolic process (Mouse)
GO-CAM causal activity model. Organism: Mus musculus.

Activities in causal order:
1. saccharopine dehydrogenase (NADP+, L-lysine-forming) activity, enabled by Aass [PMID 10567240, PMID 18936211]
   hydron + NADPH + 2-oxoglutarate(2-) + L-lysinium(1+) => water + L-saccharopine + NADP(+)
   occurs in: mitochondrial matrix [PMID 18936211]
   part of: L-lysine catabolic process [PMID 18936211]
   provides input for step 2 (Aass saccharopine dehydrogenase (NAD+, L-glutamate-forming) activity)

2. saccharopine dehydrogenase (NAD+, L-glutamate-forming) activity, enabled by Aass [PMID 10567240]
   water + L-saccharopine + NAD(1-) => hydron + L-glutamate(1-) + NADH(2-) + L-allysine zwitterion
   occurs in: mitochondrial matrix [PMID 18936211]
   part of: L-lysine catabolic process [PMID 18936211]
   provides input for step 3 (Aldh7a1 L-aminoadipate-semialdehyde dehydrogenase [NAD(P)+] activity)

3. L-aminoadipate-semialdehyde dehydrogenase [NAD(P)+] activity, enabled by Aldh7a1 [PMID 32969477]
   water + NAD(1-) + L-allysine zwitterion => hydron + NADH(2-) + L-2-aminoadipate(1-)
   occurs in: mitochondrial matrix [PMID 20207735]
   part of: L-lysine catabolic process [PMID 32969477, PMID 39661514]
   provides input for step 4 (Aadat L-2-aminoadipate:2-oxoglutarate transaminase activity)

4. L-2-aminoadipate:2-oxoglutarate transaminase activity, enabled by Aadat [PMID 12126930, PMID 20923787]
   2-oxoglutarate(2-) + L-2-aminoadipate(1-) => 2-oxoadipic acid + L-glutamate(1-)
   occurs in: mitochondrial matrix [PMID 12126930]
   part of: L-lysine catabolic process [PMID 12126930, PMID 39661514]
   provides input for step 5 (Dhtkd1 oxidoreductase activity, acting on the aldehyde or oxo group of donors, disulfide as acceptor)

5. oxidoreductase activity, acting on the aldehyde or oxo group of donors, disulfide as acceptor, enabled by Dhtkd1 [PMID 28545977]
   occurs in: mitochondrial matrix [PMID 28545977]
   part of: L-lysine catabolic process [PMID 28545977]
   provides input for step 6 (Dlst peptide glutaryltransferase activity)

6. peptide glutaryltransferase activity, enabled by Dlst [PMID 29191460]
   occurs in: mitochondrial matrix [PMID 32160276]
   output: glutaryl-CoA(5-)
   part of: L-lysine catabolic process [PMID 32695416]

7. glutaryl-CoA dehydrogenase activity, enabled by Gcdh [PMID 11854167, PMID 16573641]
   glutaryl-CoA(5-) + FAD(3-) => carbon dioxide + crotonoyl-CoA(4-) + FADH2(2-)
   occurs in: mitochondrial matrix [PMID 16573641]
   part of: L-lysine catabolic process [PMID 32567100]

Gene products: Aadat, Aass, Aldh7a1, Dhtkd1, Dlst, Gcdh